iUMN146_1321: Transport Outer Membrane
Organism: Escherichia coli UM146
1 reaction and 5 genes.

1. Salmochelin S4 Fe III transport via ton system extracellular (SALCHS4FEtonex)
   H+ [periplasm] + Salmochelin-S4-Fe-III [extracellular space] → H+ [cytosol] + Salmochelin-S4-Fe-III [periplasm]
   Genes: (UM146_06015 or UM146_12315) and (UM146_10810 and UM146_01340 and UM146_01335)